MNXR200431: hydroxyethylthiazole kinase

Reaction: 5-(2-hydroxyethyl)-4-methyl-1,3-thiazole-2-carboxylate + ATP = H(+) + ADP + 2-(2-carboxy-4-methylthiazol-5-yl)ethyl phosphate
Mass and charge balanced.
EC numbers: 2.7.1.50 (hydroxyethylthiazole kinase)

The same reaction in each source database:
- MetaCyc RXN-23965: ATP + 5-(2-hydroxyethyl)-4-methyl-1,3-thiazole-2-carboxylate => 2-(2-carboxy-4-methylthiazol-5-yl)ethyl phosphate + ADP + H+
